Relations of Homo sapiens PRRT1 in Comparative Toxicogenomics Database, through Pathway Commons
This database curates links between chemicals and genes. Its gene-to-gene pairs are inferred by rule, often only because both genes are linked to the same chemical, so the cited papers may not show a direct effect.

PRRT1 has its expression controlled by NOG [PMID 27188386].
PRRT1 is affected by Arsenic [PMID 25304211]; O-methyleugenol [PMID 32234424]; Resveratrol [PMID 23557933]; all-trans-retinoic acid [PMID 33167477]; aristolochic acid A [PMID 33212167]; benzo[a]pyrene [PMID 22316170, 27901495]; dorsomorphin [PMID 27188386]; entinostat [PMID 27188386]; ethylparaben [PMID 37690743]; folic acid [PMID 21867686]; fonofos [PMID 22847954]; iron dichloride [PMID 35984750]; lead(0) [PMID 28903495]; parathion [PMID 22847954]; quercetin [PMID 21632981]; terbufos [PMID 22847954]; testosterone [PMID 33359661]; thimerosal [PMID 27188386]; tris(2-butoxyethyl) phosphate [PMID 29024780]; valproic acid [PMID 23179753, 27188386].